probable cold-shock protein (PA0456)

Organism: Pseudomonas aeruginosa PAO1
Location: Cytoplasmic
General function: regulation of transcription, DNA-templated
Specific function: DNA binding, nucleic acid binding